VCF1
Organism: Homo sapiens
Identifier: Q969W3
Protein name: Protein VCF1

Regulation collected from pathway and interaction resources:
1. AR (Androgen receptor) regulates transcription of VCF1 [HTRIdb; PMID 20610535]
2. Binding partners, no direction known: UBXN2B [HINT, HuRI, IntAct; PMID 33961781, 32296183]; VCP [HINT, HuRI, IntAct; PMID 26496610, 33961781, 25416956, 32296183, 32814053]

Intercellular roles and location: intracellular